UxuR regulon
Lactococcus lactis subsp. cremoris SK11, RegPrecise 3

Biological process: Glucuronate utilization
Effector: Glucuronate
Regulator family: GntR/Others
Regulator locus tag: LACR_1747
Regulog: UxuR - Streptococcaceae
Regulator type: Transcription factor
Size: 8 genes in 2 operons
Method: comparative genomics reconstruction; positions are relative to the first gene's start codon

Regulated operons:
Operon uxuB-uxuA-uxuT-yqhA-LACR_1742-kdgK-kdgA
  Site: AAACTGATATATCACTTT at -36 (score 7)
  uxuB (LACR_1746): D-mannonate oxidoreductase (EC 1.1.1.57)
  uxuA (LACR_1745): Mannonate dehydratase (EC 4.2.1.8)
  uxuT (LACR_1744): Predicted oligogalacturonide transporter
  yqhA (LACR_1743): Predicted aldose epimerase
  LACR_1742: Uronate isomerase (EC 5.3.1.12)
  kdgK (LACR_1741): 2-dehydro-3-deoxygluconate kinase (EC 2.7.1.45)
  kdgA (LACR_1740): 2-dehydro-3-deoxyphosphogluconate aldolase (EC 4.1.2.14)
Operon uxuR
  Site: AAAGTGATATATCAGTTT at -365 (score 7)
  uxuR (LACR_1747): Glucuronate utilization transcriptional regulator UxuR, GntR family
